Caption: The plant biosynthetic pathway to CBD and ∆9–THC. The pathway has been introduced into microbes for partial and complete pathway expression
Paper: Microbial biosynthesis of rare cannabinoids. Chunsheng Yan, et al. J Ind Microbiol Biotechnol. 2025;52(NA). PMC12134893, F2
Pathway figure: Plant biosynthetic pathway to CBD and ∆9–THC
